Organism: Homo sapiens

Regulation collected from pathway and interaction resources:
- E2F4 (Transcription factor E2F4) regulates transcription of [this gene product] [HTRIdb; PMID 17531812]
- FOXP3 (Forkhead box protein P3) regulates transcription of [this gene product] [HTRIdb; PMID 20554955]
- Binding partners, no direction known: CA2 [HPRD, SPIKE; PMID 14736710, 16189514]; NHERF1 [HINT, HPRD; PMID 12403779, 12444018]

Intercellular roles and location: cell surface, extracellular, intracellular, plasma membrane, receptor, transmembrane, transporter

Target: SLC4A8
Identifier: Q2Y0W8
Protein name: Electroneutral sodium bicarbonate exchanger 1